Generation of Y-shaped cells in B
The Histidine Kinase PdhS Controls Cell Cycle Progression of the Pathogenic Alphaproteobacterium Brucella abortus. Charles Van der Henst, et al. J Bacteriol. 2012 Oct;194(19):5305-5314. PMC3457221, F6

Generation of Y-shaped cells in B. abortus. (A) Differential interference contrast (DIC) and fluorescence microscopy of a representative Y-shaped cell generated by the production of F1-5-YFP. Cells were labeled with the FM4-64 and DAPI compounds (staining bacterial membranes and DNA, respectively) and observed using the fluorescent signals of YFP, FM4-64, and DAPI as indicated. (B) Time-lapse microscopy. Bacteria were placed on a slide layered with rich medium (2YT), and micrographs were taken every hour. B. abortus wild-type strain (upper panels) and B. abortus expressing the F1-5-YFP, Y-shaped cell generation (middle panels), and Y-shaped cell growth and division (lower panels). Scale bar, 1 μm. (C) Model of the regulatory pathway proposed for the interpretation of generation of altered morphologies. The red frame indicates the proposed essentiality pathway. (D) In a normal situation, without alteration of growth or division, each sibling cell inherits a new growing pole after division (shown above). If division is inhibited and growth still takes place, at a similar time or cell volume, two growing poles are also generated, but in the same cell and at the new pole, generating a Y shape (shown below).

Text mining of the figure suggests these Homo sapiens genes: PDHA1, DLD, PDHX, PLEC, PDHA2, POLE, DLAT, PDHB, SLC25A10
